(23R)-cucurbit-5-ene-3beta,11alpha,23,25-tetraol (cpd33014) in ModelSEED biochemistry

formula C30H52O4, charge 0, mass 476.738; SMILES C[C@H](CC[C@@H](O)C(C)(C)O)[C@H]1CC[C@@]2(C)[C@@H]3CC=C4[C@@H](CC[C@H](O)C4(C)C)[C@]3(C)[C@H](O)C[C@]12C; InChIKey JLYBBRAAICDTIS-AYEHCKLZSA-N

Synonyms: (1S,4R,9beta,11alpha,24R)-9,10,14-trimethyl-4,9-cyclo-9,10-secocholest-5-ene-1,11,24,25-tetrol; (24R)-cucurbit-5-ene-3beta,11alpha,24,25-tetraol; mogrol

MetaCyc CPD-20463; ChEBI 138974

Formed in:
- 11-hydroxycucurbitadienol => (23R)-cucurbit-5-ene-3beta,11alpha,23,25-tetraol (rxn59409)
Consumed in:
- UDP-glucose + (23R)-cucurbit-5-ene-3beta,11alpha,23,25-tetraol <=> UDP + H+ + mogroside IE (rxn46264, EC 2.4.1.350)